Organism: Homo sapiens
Category: Metabolite Pathway / Drug Action

## Proteins
Nuclear factor NF-kappa-B p105 subunit (NFKB1, P19838); Inositol 1,4,5-trisphosphate receptor type 1 (ITPR1, Q14643); Protein kinase C alpha type (PRKCA, P17252); Voltage-dependent P/Q-type calcium channel subunit alpha-1A (CACNA1A, O00555); Voltage-dependent L-type calcium channel subunit beta-1 (CACNB1, Q02641); Voltage-dependent calcium channel subunit alpha-2/delta-2 (CACNA2D2, Q9NY47); Histamine H1 receptor (HRH1, P35367); Phospholipase

## Genes in the diagram
PRKCB, GNAQ, PLCB1

## Compounds and other labels in the diagram
Antigen; Calcium; diacylglycerol; Histamine; Inhibition; Inositol 1,4,5-trisphosphate; Phosphatidylinositol 4,5-bisphosphate; Protein; Ziprasidone

## Summary
Ziprasidone is a weak H1-antihistamine. H1-antihistamines interfere with the agonist action of histamine at the H1 receptor and are administered to attenuate inflammatory process in order to treat conditions such as allergic rhinitis, allergic conjunctivitis, and urticaria. H1-antihistamines act on H1 receptors in T-cells to inhibit the immune response, in blood vessels to constrict dilated blood vessels, and in smooth muscles of lungs and intestines to relax those muscles. H1-antihistamines interfere with the agonist action of histamine at the H1 receptor and are administered to attenuate inflammatory process in order to treat conditions such as allergic rhinitis, allergic conjunctivitis, and urticaria. Reducing the activity of the NF-κB immune response transcription factor through the phospholipase C and the phosphatidylinositol (PIP2) signalling pathways also decreases antigen presentation and the expression of pro-inflammatory cytokines, cell adhesion molecules, and chemotactic factors. Furthermore, lowering calcium ion concentration leads to increased mast cell stability which reduces further histamine release. First-generation antihistamines readily cross the blood-brain barrier and cause sedation and other adverse central nervous system (CNS) effects (e.g. nervousness and insomnia). Second-generation antihistamines are more selective for H1-receptors of the peripheral nervous system (PNS) and do not cross the blood-brain barrier. Consequently, these newer drugs elicit fewer adverse drug reactions.

## References
PMID 22035879, PMID 7913608, PMID 2174351, PMID 29126136, PMID 11118617, PMID 10760467, PMID 9628581, PMID 7945203, PMID 7852357, PMID 7500840, PMID 11176968, PMID 10049321, PMID 8898206, PMID 1385409, PMID 1309651, PMID 7916667, PMID 9880589, PMID 10766861

Pathway: Ziprasidone H1-Antihistamine Immune Response Action Pathway (SMP0175141, PW176828)